Candidate Homo sapiens genes, from OCR of the figure and alias matching: SLC11A2, SLC31A1, ATP7A, ATP7B, FDX1, FES, LIAS, GCSH, DLAT, UFD1

Caption: Mechanism of cuproptosis. The mechanism of cuproptosis includes both mitochondrial-dependent and mitochondrial-independent pathways. Excess copper (II) enters the mitochondria, where it is reduced to the more toxic copper (I) by the mitochondrial protein FDX1. FDX1 also promotes protein lipoylation by directly binding to the LIAS and enhancing its interaction with the GCSH. Copper (I) binding induces the aggregation of DLAT and destabilizes Fe-S cluster proteins, triggering cellular stress responses that result in cuproptosis. Additionally, DSF/Cu mediates the aggregation and conformation lock of the Npl4-p97 protein in the cytoplasm, inhibiting the ubiquitin-proteasome degradation pathway, which contributes to proteotoxic stress and cuproptosis. Created by BioRender. Abbreviations: FDX1 ferredoxin 1, LIAS lipoic acid synthase, GCSH glycine cleavage system protein H, DLAT Dihydrolipoamide S-Acetyltransferase, Fe-S cluster iron-sulfur cluster, DSF Disulfiram, Npl4 an adaptor of the p97 segregase (also known as VCP)
Paper: The molecular mechanism and therapeutic landscape of copper and cuproptosis in cancer. Ziyu Guo, et al. Signal Transduct Target Ther. 2025;10(NA). PMC12062509, F6
Pathway figure: Cuproptosis
